MNXR145434: lipid (cold) A transport via ABC system (periplasm)

Reaction: H(+) (MNXM1) [side 1] + ADP (MNXM40333) [side 1] + ((9Z)-hexadecenoyl-tetradecanoyl)-(Kdo)2-lipid A (MNXM738729) [side 2] + phosphate (MNXM9) [side 1] = ATP (MNXM3) [side 1] + ((9Z)-hexadecenoyl-tetradecanoyl)-(Kdo)2-lipid A (MNXM738729) [side 1] + H2O (WATER) [side 1]
Mass and charge balanced. Transport between compartments.

The same reaction in each source database:
- ModelSEED rxn08788 (lipid (cold) A transport via ABC system (periplasm); LIPACabcpp; lipid (cold) A transport via ABC system): H2O [inside] + ATP [inside] + cold adapted KDO(2)-lipid (A) [inside] = ADP [inside] + Phosphate [inside] + H+ [inside] + cold adapted KDO(2)-lipid (A) [outside]
